Curated chemical-gene interactions, Comparative Toxicogenomics Database
Organism: Homo sapiens

The compound results in increased expression of mRNA:
- EPO, HIF1A (PMID 21309574)

The compound results in decreased expression of mRNA:
- NOTCH1 (PMID 23258323)

The compound results in increased activity of protein:
- NR1I2 (PMID 16267138)

Interactions in context:
- DDIT3 protein inhibits the reaction [[the compound co-treated with Coptidis rhizoma extract co-treated with Aconitic Acid co-treated with Centella asiatica extract] inhibits the reaction [[Sugars co-treated with TGFB1 protein] results in increased expression of ACTA2 mRNA]] (PMID 38282657)
- DDIT3 protein inhibits the reaction [[the compound co-treated with Coptidis rhizoma extract co-treated with Aconitic Acid co-treated with Centella asiatica extract] inhibits the reaction [[Sugars co-treated with TGFB1 protein] results in increased expression of ACTA2 protein]] (PMID 38282657)
- [the compound co-treated with Coptidis rhizoma extract co-treated with Aconitic Acid co-treated with Centella asiatica extract] inhibits the reaction [[Sugars co-treated with TGFB1 protein] results in increased expression of ACTA2 mRNA] (PMID 38282657)
- [the compound co-treated with Coptidis rhizoma extract co-treated with Aconitic Acid co-treated with Centella asiatica extract] inhibits the reaction [[Sugars co-treated with TGFB1 protein] results in increased expression of ACTA2 protein] (PMID 38282657)
- MEG8 inhibits the reaction [[the compound co-treated with Coptidis rhizoma extract co-treated with Aconitic Acid co-treated with Centella asiatica extract] inhibits the reaction [[Sugars co-treated with TGFB1 protein] results in increased expression of ACTA2 mRNA]] (PMID 38282657)
- MEG8 inhibits the reaction [[the compound co-treated with Coptidis rhizoma extract co-treated with Aconitic Acid co-treated with Centella asiatica extract] inhibits the reaction [[Sugars co-treated with TGFB1 protein] results in increased expression of ACTA2 protein]] (PMID 38282657)
- DDIT3 protein inhibits the reaction [[the compound co-treated with Coptidis rhizoma extract co-treated with Aconitic Acid co-treated with Centella asiatica extract] inhibits the reaction [[Sugars co-treated with TGFB1 protein] results in decreased expression of ATF3 mRNA]] (PMID 38282657)
- DDIT3 protein inhibits the reaction [[the compound co-treated with Coptidis rhizoma extract co-treated with Aconitic Acid co-treated with Centella asiatica extract] inhibits the reaction [[Sugars co-treated with TGFB1 protein] results in decreased expression of ATF3 protein]] (PMID 38282657)
- [the compound co-treated with Coptidis rhizoma extract co-treated with Aconitic Acid co-treated with Centella asiatica extract] inhibits the reaction [[Sugars co-treated with TGFB1 protein] results in decreased expression of ATF3 mRNA] (PMID 38282657)
- [the compound co-treated with Coptidis rhizoma extract co-treated with Aconitic Acid co-treated with Centella asiatica extract] inhibits the reaction [[Sugars co-treated with TGFB1 protein] results in decreased expression of ATF3 protein] (PMID 38282657)
- MEG8 protein inhibits the reaction [[the compound co-treated with Coptidis rhizoma extract co-treated with Aconitic Acid co-treated with Centella asiatica extract] inhibits the reaction [[Sugars co-treated with TGFB1 protein] results in decreased expression of ATF3 mRNA]] (PMID 38282657)
- MEG8 protein inhibits the reaction [[the compound co-treated with Coptidis rhizoma extract co-treated with Aconitic Acid co-treated with Centella asiatica extract] inhibits the reaction [[Sugars co-treated with TGFB1 protein] results in decreased expression of ATF3 protein]] (PMID 38282657)
- DDIT3 protein inhibits the reaction [[the compound co-treated with Coptidis rhizoma extract co-treated with Aconitic Acid co-treated with Centella asiatica extract] inhibits the reaction [[Sugars co-treated with TGFB1 protein] results in decreased expression of CELF2 protein]] (PMID 38282657)
- DDIT3 protein inhibits the reaction [[the compound co-treated with Coptidis rhizoma extract co-treated with Aconitic Acid co-treated with Centella asiatica extract] inhibits the reaction [[Sugars co-treated with TGFB1 protein] results in increased expression of CELF2 mRNA]] (PMID 38282657)
- [the compound co-treated with Coptidis rhizoma extract co-treated with Aconitic Acid co-treated with Centella asiatica extract] inhibits the reaction [[Sugars co-treated with TGFB1 protein] results in decreased expression of CELF2 protein] (PMID 38282657)
- [the compound co-treated with Coptidis rhizoma extract co-treated with Aconitic Acid co-treated with Centella asiatica extract] inhibits the reaction [[Sugars co-treated with TGFB1 protein] results in increased expression of CELF2 mRNA] (PMID 38282657)
- MEG8 protein inhibits the reaction [[the compound co-treated with Coptidis rhizoma extract co-treated with Aconitic Acid co-treated with Centella asiatica extract] inhibits the reaction [[Sugars co-treated with TGFB1 protein] results in decreased expression of CELF2 protein]] (PMID 38282657)
- MEG8 protein inhibits the reaction [[the compound co-treated with Coptidis rhizoma extract co-treated with Aconitic Acid co-treated with Centella asiatica extract] inhibits the reaction [[Sugars co-treated with TGFB1 protein] results in increased expression of CELF2 mRNA]] (PMID 38282657)
- DDIT3 protein inhibits the reaction [[the compound co-treated with Coptidis rhizoma extract co-treated with Aconitic Acid co-treated with Centella asiatica extract] inhibits the reaction [[Sugars co-treated with TGFB1 protein] results in decreased expression of CPEB4 mRNA]] (PMID 38282657)
- DDIT3 protein inhibits the reaction [[the compound co-treated with Coptidis rhizoma extract co-treated with Aconitic Acid co-treated with Centella asiatica extract] inhibits the reaction [[Sugars co-treated with TGFB1 protein] results in decreased expression of CPEB4 protein]] (PMID 38282657)
- [the compound co-treated with Coptidis rhizoma extract co-treated with Aconitic Acid co-treated with Centella asiatica extract] inhibits the reaction [[Sugars co-treated with TGFB1 protein] results in decreased expression of CPEB4 mRNA] (PMID 38282657)
- [the compound co-treated with Coptidis rhizoma extract co-treated with Aconitic Acid co-treated with Centella asiatica extract] inhibits the reaction [[Sugars co-treated with TGFB1 protein] results in decreased expression of CPEB4 protein] (PMID 38282657)
- MEG8 protein inhibits the reaction [[the compound co-treated with Coptidis rhizoma extract co-treated with Aconitic Acid co-treated with Centella asiatica extract] inhibits the reaction [[Sugars co-treated with TGFB1 protein] results in decreased expression of CPEB4 mRNA]] (PMID 38282657)
- MEG8 protein inhibits the reaction [[the compound co-treated with Coptidis rhizoma extract co-treated with Aconitic Acid co-treated with Centella asiatica extract] inhibits the reaction [[Sugars co-treated with TGFB1 protein] results in decreased expression of CPEB4 protein]] (PMID 38282657)
- DDIT3 protein inhibits the reaction [[the compound co-treated with Coptidis rhizoma extract co-treated with Aconitic Acid co-treated with Centella asiatica extract] inhibits the reaction [[Sugars co-treated with TGFB1 protein] results in decreased expression of EDEM3 protein]] (PMID 38282657)
- DDIT3 protein inhibits the reaction [[the compound co-treated with Coptidis rhizoma extract co-treated with Aconitic Acid co-treated with Centella asiatica extract] inhibits the reaction [[Sugars co-treated with TGFB1 protein] results in increased expression of EDEM3 mRNA]] (PMID 38282657)
- DDIT3 protein inhibits the reaction [[the compound co-treated with Coptidis rhizoma extract co-treated with Aconitic Acid co-treated with Centella asiatica extract] inhibits the reaction [[Sugars co-treated with TGFB1 protein] results in increased expression of FN1 protein]] (PMID 38282657)
- DDIT3 protein inhibits the reaction [[the compound co-treated with Coptidis rhizoma extract co-treated with Aconitic Acid co-treated with Centella asiatica extract] inhibits the reaction [[Sugars co-treated with TGFB1 protein] results in increased expression of LAMA1 protein]] (PMID 38282657)
- DDIT3 protein inhibits the reaction [[the compound co-treated with Coptidis rhizoma extract co-treated with Aconitic Acid co-treated with Centella asiatica extract] inhibits the reaction [[Sugars co-treated with TGFB1 protein] results in increased expression of MIR377]] (PMID 38282657)
- DDIT3 protein inhibits the reaction [[the compound co-treated with Coptidis rhizoma extract co-treated with Aconitic Acid co-treated with Centella asiatica extract] inhibits the reaction [[Sugars co-treated with TGFB1 protein] results in increased expression of MIR379]] (PMID 38282657)
- DDIT3 protein inhibits the reaction [[the compound co-treated with Coptidis rhizoma extract co-treated with Aconitic Acid co-treated with Centella asiatica extract] inhibits the reaction [[Sugars co-treated with TGFB1 protein] results in increased expression of MIR494]] (PMID 38282657)
- DDIT3 protein inhibits the reaction [[the compound co-treated with Coptidis rhizoma extract co-treated with Aconitic Acid co-treated with Centella asiatica extract] inhibits the reaction [[Sugars co-treated with TGFB1 protein] results in increased expression of MIR495]] (PMID 38282657)
- DDIT3 protein inhibits the reaction [[the compound co-treated with Coptidis rhizoma extract co-treated with Aconitic Acid co-treated with Centella asiatica extract] inhibits the reaction [[Sugars co-treated with TGFB1 protein] results in increased phosphorylation of SMAD2 protein]] (PMID 38282657)
- DDIT3 protein inhibits the reaction [[the compound co-treated with Coptidis rhizoma extract co-treated with Aconitic Acid co-treated with Centella asiatica extract] inhibits the reaction [[Sugars co-treated with TGFB1 protein] results in increased phosphorylation of SMAD3 protein]] (PMID 38282657)
- [the compound co-treated with Coptidis rhizoma extract co-treated with Aconitic Acid co-treated with Centella asiatica extract] inhibits the reaction [[Sugars co-treated with TGFB1 protein] results in increased expression of DDIT3 mRNA] (PMID 38282657)
- [the compound co-treated with Coptidis rhizoma extract co-treated with Aconitic Acid co-treated with Centella asiatica extract] inhibits the reaction [[Sugars co-treated with TGFB1 protein] results in increased expression of DDIT3 protein] (PMID 38282657)
- [the compound co-treated with Coptidis rhizoma extract co-treated with Aconitic Acid co-treated with Centella asiatica extract] inhibits the reaction [[Sugars co-treated with TGFB1 protein] results in decreased expression of EDEM3 mRNA] (PMID 38282657)
- [the compound co-treated with Coptidis rhizoma extract co-treated with Aconitic Acid co-treated with Centella asiatica extract] inhibits the reaction [[Sugars co-treated with TGFB1 protein] results in decreased expression of EDEM3 protein] (PMID 38282657)
- MEG8 protein inhibits the reaction [[the compound co-treated with Coptidis rhizoma extract co-treated with Aconitic Acid co-treated with Centella asiatica extract] inhibits the reaction [[Sugars co-treated with TGFB1 protein] results in decreased expression of EDEM3 protein]] (PMID 38282657)
- MEG8 protein inhibits the reaction [[the compound co-treated with Coptidis rhizoma extract co-treated with Aconitic Acid co-treated with Centella asiatica extract] inhibits the reaction [[Sugars co-treated with TGFB1 protein] results in increased expression of EDEM3 mRNA]] (PMID 38282657)
- MEG8 inhibits the reaction [[the compound co-treated with Coptidis rhizoma extract co-treated with Aconitic Acid co-treated with Centella asiatica extract] inhibits the reaction [[Sugars co-treated with TGFB1 protein] results in increased expression of FN1 protein]] (PMID 38282657)
- the compound results in increased expression of and results in decreased degradation of HIF1A protein (PMID 21309574)
- [the compound co-treated with Coptidis rhizoma extract co-treated with Aconitic Acid co-treated with Centella asiatica extract] inhibits the reaction [[Sugars co-treated with TGFB1 protein] results in increased expression of HSPA5 protein] (PMID 38282657)
- [the compound co-treated with Coptidis rhizoma extract co-treated with Aconitic Acid co-treated with Centella asiatica extract] inhibits the reaction [[Sugars co-treated with TGFB1 protein] results in increased expression of LAMA1 protein] (PMID 38282657)
- MEG8 inhibits the reaction [[the compound co-treated with Coptidis rhizoma extract co-treated with Aconitic Acid co-treated with Centella asiatica extract] inhibits the reaction [[Sugars co-treated with TGFB1 protein] results in increased expression of LAMA1 protein]] (PMID 38282657)
- [the compound co-treated with Coptidis rhizoma extract co-treated with Aconitic Acid co-treated with Centella asiatica extract] inhibits the reaction [[Sugars co-treated with TGFB1 protein] results in increased expression of MEG8 mRNA] (PMID 38282657)
- MEG8 inhibits the reaction [[the compound co-treated with Coptidis rhizoma extract co-treated with Aconitic Acid co-treated with Centella asiatica extract] inhibits the reaction [[Sugars co-treated with TGFB1 protein] results in increased phosphorylation of SMAD2 protein]] (PMID 38282657)
- MEG8 inhibits the reaction [[the compound co-treated with Coptidis rhizoma extract co-treated with Aconitic Acid co-treated with Centella asiatica extract] inhibits the reaction [[Sugars co-treated with TGFB1 protein] results in increased phosphorylation of SMAD3 protein]] (PMID 38282657)
- MEG8 protein inhibits the reaction [[the compound co-treated with Coptidis rhizoma extract co-treated with Aconitic Acid co-treated with Centella asiatica extract] inhibits the reaction [[Sugars co-treated with TGFB1 protein] results in increased expression of MIR377]] (PMID 38282657)
- MEG8 protein inhibits the reaction [[the compound co-treated with Coptidis rhizoma extract co-treated with Aconitic Acid co-treated with Centella asiatica extract] inhibits the reaction [[Sugars co-treated with TGFB1 protein] results in increased expression of MIR379]] (PMID 38282657)
- MEG8 protein inhibits the reaction [[the compound co-treated with Coptidis rhizoma extract co-treated with Aconitic Acid co-treated with Centella asiatica extract] inhibits the reaction [[Sugars co-treated with TGFB1 protein] results in increased expression of MIR494]] (PMID 38282657)
- MEG8 protein inhibits the reaction [[the compound co-treated with Coptidis rhizoma extract co-treated with Aconitic Acid co-treated with Centella asiatica extract] inhibits the reaction [[Sugars co-treated with TGFB1 protein] results in increased expression of MIR495]] (PMID 38282657)
- [the compound co-treated with Coptidis rhizoma extract co-treated with Aconitic Acid co-treated with Centella asiatica extract] inhibits the reaction [[Sugars co-treated with TGFB1 protein] results in increased expression of MIR377] (PMID 38282657)
- [the compound co-treated with Coptidis rhizoma extract co-treated with Aconitic Acid co-treated with Centella asiatica extract] inhibits the reaction [[Sugars co-treated with TGFB1 protein] results in increased expression of MIR379] (PMID 38282657)
- [the compound co-treated with Coptidis rhizoma extract co-treated with Aconitic Acid co-treated with Centella asiatica extract] inhibits the reaction [[Sugars co-treated with TGFB1 protein] results in increased expression of MIR494] (PMID 38282657)
- [the compound co-treated with Coptidis rhizoma extract co-treated with Aconitic Acid co-treated with Centella asiatica extract] inhibits the reaction [[Sugars co-treated with TGFB1 protein] results in increased expression of MIR495] (PMID 38282657)
- [the compound co-treated with Coptidis rhizoma extract co-treated with Aconitic Acid co-treated with Centella asiatica extract] inhibits the reaction [[Sugars co-treated with TGFB1 protein] results in increased phosphorylation of SMAD2 protein] (PMID 38282657)
- [the compound co-treated with Coptidis rhizoma extract co-treated with Aconitic Acid co-treated with Centella asiatica extract] inhibits the reaction [[Sugars co-treated with TGFB1 protein] results in increased phosphorylation of SMAD3 protein] (PMID 38282657)

Compound: Huang Qi (MeSH C027492)
